Reaction class: C1y-C8y:*-*:C1z+C2x+O1a-C8y+C8x+O1a; C1z-C8y:X-*:C1y+C2x+O1a-C8y+C8x+O1a
KEGG reaction class RC01803 (atom-type changes at the reaction centre, the different atoms and the matched atoms)

[Substrate-product pairs]
- Catechol / 1-Fluorocyclohexadiene-cis,cis-1,2-diol

[Reactions]
- 1-Fluorocyclohexadiene-cis,cis-1,2-diol <=> Catechol + Hydrofluoric acid (R08106)

[Pathways]
- Fluorobenzoate degradation (rn00364)
- Microbial metabolism in diverse environments (rn01120)
